# PCLO mutation
KEGG variant 27445v1, Homo sapiens
Type: Loss of function
Gene: PCLO  protein piccolo isoform 1

## Variations
  mutations; OmimVar: 604918

## Networks
  Cytoskeleton in neurons (nt06541)

## Diseases
  Pontocerebellar hypoplasia (H00897)

## References
  Ahmed MY et al. Loss of PCLO function underlies pontocerebellar hypoplasia type III. Neurology 84:1745-50 (2015) PMID:25832664
